# Gpr162
Organism: Mus musculus
Protein name: Probable G protein-coupled receptor 162

Ligands in cell-cell communication lists:
1. Ltf (Lactotransferrin): listed by Cain 2020, OmniPath ligrecextra, Skelly 2018
2. P4hb (Protein disulfide-isomerase): listed by Cain 2020, OmniPath ligrecextra, Skelly 2018
3. Itpr3 (Inositol 1,4,5-trisphosphate-gated calcium channel ITPR3): listed by Cain 2020
4. Tf (Serotransferrin): listed by OmniPath ligrecextra